T-box(Ile) regulon
Deinococcus radiodurans R1, RegPrecise 3

Biological process: Amino acid metabolism
Effector: Ile-tRNA
Regulator family: RF00230
Regulog: T-box(Ile) - Deinococcus-Thermus
Regulator type: RNA regulatory element
Size: 1 genes in 1 operons
Method: comparative genomics reconstruction; positions are relative to the first gene's start codon

Regulated operons:
Operon ileS
  Element: GAATGAGACCGCCAA... at -211 (score 27.2)
  ileS (DR1335): Isoleucyl-tRNA synthetase (EC 6.1.1.5)
